ahygroscopin-B (cpd23719) in ModelSEED biochemistry

formula C12H13N5O4, charge 0, mass 291.0; SMILES N#Cc1cn([C@H]2O[C@H](CO)[C@@H](O)[C@H]2O)c2ncnc(N)c12; InChIKey XOKJUSAYZUAMGJ-PPSWKLDYSA-N

Synonyms: antibiotic 1037; cyanotubericidin; naritheracin; siromycin; toyocamycin; toyokamycin; unamycin-B; uramycin B

MetaCyc CPD-13056

Formed in:
- H2O [inside] + ATP [inside] + ahygroscopin-B [inside] => ADP [inside] + Phosphate [inside] + H+ [inside] + ahygroscopin-B [outside] (rxn18739, EC 3.6.3.44)
- H2O + toyocamycin phosphate => Phosphate + ahygroscopin-B (rxn22472, EC 3.1.3.-)
Consumed in:
- H2O + 2 NADPH + ahygroscopin-B <=> 2 NADP + 2 H+ + 7-deazaadenosine-7-carboxamide (rxn22479, EC 4.2.1.-)
- H2O + ahygroscopin-B <=> 7-deazaadenosine-7-carboxamide (rxn45662)